glycerol-3-phosphate to hydrogen peroxide electron transport (MetaCyc pathway; reactions matched in BKMS-react)

- glycerol-3-phosphate dehydrogenase (EC 1.1.5.3) [Homo sapiens GPD2; Mus musculus Gpd2; Saccharomyces cerevisiae S288C GUT2; Escherichia coli K-12 glpA, glpB, glpD; Arabidopsis thaliana SDP6; Bacillus subtilis subsp. subtilis str. 168 glpD]: menaquinone + sn-glycerol 3-phosphate = menaquinol + glycerone phosphate
   note: natural substrates
   ids: MetaCyc RXN-15740
-  (EC 1.11.1): menaquinol + hydrogen peroxide = menaquinone + H2O
   note: natural substrates
   ids: MetaCyc RXN-19020
Gene names in square brackets are Swiss-Prot proteins with that EC number.